MNXR164445: reaction in the MetaNetX namespace

Reaction: aldehydo-D-glucuronate (MNXM147428) + D-xylose (MNXM169454) + L-arabinofuranose (MNXM730692) = a glucuronoarabinoxylan (MNXM731904)
Not balanced or not checked.
Compounds:
- aldehydo-D-glucuronate (MNXM147428; chebi:142686), C6H9O7, charge -1, SMILES O=C[C@H](O)[C@@H](O)[C@H](O)[C@H](O)C(=O)[O-]
- D-xylose (MNXM169454; chebi:53455), C5H10O5, charge 0, SMILES OC1OC[C@@H](O)[C@H](O)[C@H]1O
- L-arabinofuranose (MNXM730692; chebi:6178), C5H10O5, charge 0, SMILES OC[C@@H]1OC(O)[C@H](O)[C@H]1O
- a glucuronoarabinoxylan (MNXM731904; metacycM:Glucuronoarabinoxylans), C36H55O31*2, charge -1, SMILES [*]O[C@@H]1OC[C@@H](O[C@@H]2OC[C@@H](O[C@@H]3OC[C@@H](O[C@@H]4OC[C@@H](O[*])[C@H](O[C@@H]5O[C@@H](CO)[C@H](O)[C@H]5O)[C@H]4O)[C@H](O)[C@H]3O[C@H]3O[C@H](C(=O)[O-])[C@@H](O)[C@H](O)[C@H]3O)[C@H](O)[C@H]2O)[C@H](O[C@@H]2O[C@@H](CO)[C@H](O)[C@H]2O)[C@H]1O

The same reaction in each source database:
- MetaCyc RXN-19760: a glucuronoarabinoxylan => D-xylopyranose + L-arabinofuranose + D-glucuronate
